Organism: Leptospira biflexa serovar Patoc (strain Patoc 1 / ATCC 23582 / Paris)

Sub-pathway: chorismate from D-erythrose 4-phosphate and phosphoenolpyruvate
Step 5 of 7: Shikimate kinase, gene aroK (LEPBI_II0072), UniProt B0STS6, EC 2.7.1.71
  shikimate + ATP = 3-phosphoshikimate + ADP + H(+) [RHEA:13121]
  Cofactors: Mg(2+)
  Location: Cytoplasm
  Function: Catalyzes the specific phosphorylation of the 3-hydroxyl group of shikimic acid using ATP as a cosubstrate.
  Evidence for the pathway: by sequence model
Step 6 of 7: 3-phosphoshikimate 1-carboxyvinyltransferase, gene aroA (LEPBI_I2598), UniProt B0SM47, EC 2.5.1.19
  3-phosphoshikimate + phosphoenolpyruvate => 5-O-(1-carboxyvinyl)-3-phosphoshikimate + phosphate [RHEA:21256]
  Location: Cytoplasm
  Function: Catalyzes the transfer of the enolpyruvyl moiety of phosphoenolpyruvate (PEP) to the 5-hydroxyl of shikimate-3-phosphate (S3P) to produce enolpyruvyl shikimate-3-phosphate and inorganic phosphate.
  Evidence for the pathway: by sequence model
Step 7 of 7: Chorismate synthase, gene aroC (LEPBI_I3408), UniProt B0SRH8, EC 4.2.3.5
  5-O-(1-carboxyvinyl)-3-phosphoshikimate = chorismate + phosphate [RHEA:21020]
  Cofactors: FMNH2
  Function: Catalyzes the anti-1,4-elimination of the C-3 phosphate and the C-6 proR hydrogen from 5-enolpyruvylshikimate-3-phosphate (EPSP) to yield chorismate, which is the branch point compound that serves as the starting substrate for the three terminal pathways of aromatic amino acid biosynthesis. This reaction introduces a second double bond into the aromatic ring system.
  Evidence for the pathway: by sequence model

Pathway: chorismate biosynthesis (metabolic intermediate biosynthesis) in Leptospira biflexa serovar Patoc (strain Patoc 1 / ATCC 23582 / Paris).
